# BREAKFIELD_PREDICTED_ATH-MIR169H

Organism: Arabidopsis thaliana
Source: PlantGSEA

Predicted targets of ath-miR169h according to Breakfield et al., Genome Research 2011.

Genes (12):
NF-YA1, NF-YA3, AT2G17930, MIR169c, MIR169b, NF-YA9, NF-YA8, NF-YA2, AT5G42120, NF-YA5, NF-YA10, AT3G19540

Collection: other
